Biosynthesis of kitacinnamycin A, kitacinnamycin B, kitacinnamycin C, kitacinnamycin D and 2 more in Kitasatospora sp.

Organism: Kitasatospora sp. (NCBI taxon 1871188)
Biosynthetic class: NRPS, Type I
Locus: MK371213.1, positions 5489-82312. Evidence linking the locus to the compound: Knock-out studies; Enzymatic assays
Annotation: completeness unknown, quality questionable.

Compounds
kitacinnamycin A: SMILES CC(C)C[C@@H]1NC(=O)[C@@H](C(C)C)NC(=O)CNC(=O)CNC(=O)[C@@H](C(C)C)NC(=O)[C@H](CC2=CC=CC=C2)NC(=O)[C@@H](C(C)C)NC(=O)[C@@H](CC(N)=O)NC(=O)[C@H](NC(=O)/C=C/C2=CC=CC=C2/C=C/C(=O)O[C@@H]2O[C@H](CO)[C@@H](O)[C@H](O)[C@H]2O[C@@H]2O[C@H](CO)[C@@H](O)C(O)[C@H]2O)[C@@H](C)OC1=O; database ids npatlas:NPA033005
kitacinnamycin B: SMILES CC[C@H](C)[C@H]1NC(=O)[C@@H](CC(N)=O)NC(=O)[C@H](NC(=O)/C=C/C2=CC=CC=C2/C=C/C(=O)O[C@@H]2O[C@H](CO)[C@@H](O)[C@H](O)[C@H]2O[C@@H]2O[C@H](CO)[C@@H](O)C(O)[C@H]2O)[C@@H](C)OC(=O)[C@H](CC(C)C)NC(=O)[C@@H](C(C)C)NC(=O)CNC(=O)CNC(=O)[C@@H](C(C)C)NC(=O)[C@H](CC2=CC=CC=C2)NC1=O; database ids npatlas:NPA033006
kitacinnamycin C: SMILES CC(=O)N[C@H]1[C@H](OC/C=C/C2=CC=CC=C2/C=C/C(=O)N[C@H]2C(=O)N[C@H](CC(N)=O)C(=O)N[C@H](C(C)C)C(=O)N[C@@H](CC3=CC=CC=C3)C(=O)N[C@H](C(C)C)C(=O)NCC(=O)NCC(=O)N[C@H](C(C)C)C(=O)N[C@@H](CC(C)C)C(=O)O[C@@H]2C)O[C@H](CO)[C@@H](O)[C@@H]1O; database ids npatlas:NPA033007
kitacinnamycin D: SMILES CC[C@H](C)[C@H]1NC(=O)[C@@H](CC(N)=O)NC(=O)[C@H](NC(=O)/C=C/C2=CC=CC=C2/C=C/CO[C@@H]2O[C@H](CO)[C@@H](O)[C@H](O)[C@H]2NC(C)=O)[C@@H](C)OC(=O)[C@H](CC(C)C)NC(=O)[C@@H](C(C)C)NC(=O)CNC(=O)CNC(=O)[C@@H](C(C)C)NC(=O)[C@H](CC2=CC=CC=C2)NC1=O; database ids npatlas:NPA033008
kitacinnamycin E: SMILES CC(C)C[C@@H]1NC(=O)[C@@H](C(C)C)NC(=O)CNC(=O)CNC(=O)[C@@H](C(C)C)NC(=O)[C@H](CC2=CC=CC=C2)NC(=O)[C@@H](C(C)C)NC(=O)[C@@H](CC(N)=O)NC(=O)[C@H](NC(=O)/C=C/C2=CC=CC=C2/C=C/C(=O)O)[C@@H](C)OC1=O; database ids npatlas:NPA033009
kitacinnamycin F: SMILES CC[C@H](C)[C@H]1NC(=O)[C@@H](CC(N)=O)NC(=O)[C@H](NC(=O)/C=C/C2=CC=CC=C2/C=C/C(=O)O)[C@@H](C)OC(=O)[C@H](CC(C)C)NC(=O)[C@@H](C(C)C)NC(=O)CNC(=O)CNC(=O)[C@@H](C(C)C)NC(=O)[C@H](CC2=CC=CC=C2)NC1=O; database ids npatlas:NPA033010

Genes, in cluster order
QDJ74253.1 (738 aa, + strand): membrane protein. predicted role: biosynthetic, additional
QDJ74254.1 (411 aa, + strand): histidine kinase. predicted role: regulatory
QDJ74255.1 (223 aa, + strand): LuxR family regulator. predicted role: regulatory
QDJ74256.1 (82 aa, + strand): acyl carrier protein. predicted role: biosynthetic, additional; domain order PP-binding
QDJ74257.1 (413 aa, + strand): 3-oxoacyl-ACP synthase. predicted role: biosynthetic; domain order PKS_KS(Iterative-KS)
QDJ74258.1 (379 aa, + strand): 3-oxoacyl-ACP synthase. predicted role: biosynthetic; domain order PKS_KS(Iterative-KS)
QDJ74259.1 (313 aa, + strand): 3-oxoacyl-ACP synthase. predicted role: biosynthetic; domains ketoacyl-synt
QDJ74260.1 (300 aa, + strand): hydrolase. predicted role: biosynthetic, additional; domains Abhydrolase_6
QDJ74261.1 (339 aa, + strand): thioesterase
QDJ74262.1 (369 aa, + strand): 3-oxoacyl-ACP synthase. predicted role: biosynthetic; domains t2fas, ketoacyl-synt
QDJ74263.1 (92 aa, + strand): acyl carrier protein. predicted role: biosynthetic, additional; domain order PP-binding
QDJ74264.1 (146 aa, + strand): 3-oxoacyl-ACP dehydratase
QDJ74265.1 (171 aa, + strand): 3-oxoacyl-ACP dehydratase. predicted role: biosynthetic, additional
QDJ74266.1 (248 aa, + strand): 3-oxoacyl-ACP reductase. predicted role: biosynthetic, additional; domain order PKS_KR
QDJ74267.1 (208 aa, + strand): isomerase
QDJ74268.1 (698 aa, + strand): putative ABC1 family protein
QDJ74269.1 (131 aa, - strand): DsrE/DsrF-like family protein
QDJ74270.1 (135 aa, - strand): DsrE/DsrF-like family protein
QDJ74271.1 (112 aa, - strand): DsrE/DsrF-like family protein
QDJ74272.1 (172 aa, + strand): hypothetical protein
QDJ74273.1 (5661 aa, + strand): non-ribosomal peptide synthetase. predicted role: biosynthetic; domain order Condensation_Starter - AMP-binding - PCP - Epimerization - TIGR01720 - Cglyc - AMP-binding - PCP - Epimerization - TIGR01720 - Condensation_DCL - AMP-binding - PCP - Condensation_LCL - AMP-binding - nMT - PCP
QDJ74274.1 (1040 aa, + strand): non-ribosomal peptide synthetase. predicted role: biosynthetic; domain order NRPS-COM_Nterm - Cglyc - AMP-binding
QDJ74275.1 (5017 aa, + strand): non-ribosomal peptide synthetase. predicted role: biosynthetic; domain order Condensation_LCL - AMP-binding - PCP - Condensation_LCL - AMP-binding - PCP - Condensation_LCL - AMP-binding - PCP - Epimerization - TIGR01720 - Condensation_DCL - AMP-binding - PCP - Thioesterase
QDJ74276.1 (332 aa, + strand): hypothetical protein
QDJ74277.1 (341 aa, + strand): ATP-binding protein. predicted role: transport
QDJ74278.1 (262 aa, + strand): ABC transporter. predicted role: transport
QDJ74279.1 (406 aa, + strand): cytochrome P450. predicted role: biosynthetic, additional; domains p450
QDJ74280.1 (396 aa, + strand): glycosyltransferase. predicted role: biosynthetic, additional; domains MGT
QDJ74281.1 (186 aa, - strand): putative YbaK/prolyl-tRNAsynthetase
QDJ74282.1 (272 aa, + strand): LuxR family transcriptional regulator
QDJ74283.1 (249 aa, + strand): thioesterase TEII family. predicted role: biosynthetic, additional; domain order Thioesterase
QDJ74284.1 (259 aa, + strand): IclR family transcriptional regulator. predicted role: regulatory
QDJ74285.1 (213 aa, + strand): isomerase
QDJ74286.1 (70 aa, + strand): MbtH-like protein. predicted role: biosynthetic, additional
QDJ74287.1 (347 aa, + strand): putative polyprenyl diphosphate synthase. predicted role: biosynthetic, additional
QDJ74288.1 (717 aa, - strand): membrane protein. predicted role: biosynthetic, additional
QDJ74289.1 (520 aa, + strand): methylmalonyl-CoA carboxyltransferase. predicted role: biosynthetic, additional
QDJ74290.1 (642 aa, + strand): putative AfsR-like transcriptional regulator. predicted role: regulatory
QDJ74291.1 (142 aa, - strand): limonene-1,2-epoxide hydrolase
QDJ74292.1 (331 aa, - strand): NAD-dependent epimerase/dehydratase. predicted role: biosynthetic, additional; domain order NAD_binding_4
QDJ74293.1 (919 aa, - strand): peptide synthetase. predicted role: biosynthetic; domain order AMP-binding - PCP - Thioesterase
QDJ74294.1 (86 aa, - strand): LuxR family transcriptional regulator

Assembly line
Modules named Unk have no recorded position, so they may be out of order or listed twice.
Module Unk01 on QDJ74273.1 (NRPS type1): adenylation selecting threonine [Structure-based inference [PMID 31160959]]
Module Unk02 on QDJ74273.1 (NRPS type1): adenylation selecting asparagine [Structure-based inference [PMID 31160959]]
Module Unk03 on QDJ74273.1 (NRPS type1): adenylation selecting isoleucine, valine [Structure-based inference; Mass spectrometry]
Module Unk04 on QDJ74273.1 (NRPS type1): adenylation selecting phenylalanine [Structure-based inference [PMID 31160959]]
Module Unk05 on QDJ74274.1 (NRPS type1): adenylation selecting valine [Structure-based inference [PMID 31160959]]
Module Unk06 on QDJ74275.1 (NRPS type1): adenylation selecting glycine [Structure-based inference [PMID 31160959]]
Module Unk07 on QDJ74275.1 (NRPS type1): adenylation selecting glycine [Structure-based inference [PMID 31160959]]
Module Unk08 on QDJ74275.1 (NRPS type1): adenylation selecting valine [Structure-based inference [PMID 31160959]]
Module Unk09 on QDJ74275.1 (NRPS type1): adenylation selecting leucine [Structure-based inference [PMID 31160959]]

References: PMID 31160959